# CHEBI:166824+CHEBI:53000+HLA-DQB1+HLA-DRA
Organism: Homo sapiens
Identifier: complex of CHEBI:166824_CHEBI:53000_P01903_P01920

Regulation collected from pathway and interaction resources:
- LAG3 (Lymphocyte activation gene 3 protein) inhibits CHEBI:166824+CHEBI:53000+HLA-DQB1+HLA-DRA [SIGNOR; PMID 35413245]